Relations of Homo sapiens MIR28 in Comparative Toxicogenomics Database, through Pathway Commons

MIR28 is affected by N-acetyl-L-cysteine [PMID 25092309]; arsenite(3-) [PMID 22728250]; crocidolite asbestos [PMID 32311379]; formaldehyde [PMID 21147603]; hydrogen peroxide [PMID 26339600]; methamidophos [PMID 30602960]; paracetamol [PMID 25092309]; pentanal [PMID 26079696]; propanal [PMID 26079696]; sodium arsenite [PMID 28972549].